iECNA114_1301: Aromatic Acid Breakdown
Organism: Escherichia coli NA114
1 reaction and 4 genes.
The model file names no subsystems; reactions are grouped by the subsystem or pathway that their identifiers have in BiGG, VMH, KEGG or MetaCyc, so a group may be only a fragment of its pathway.

- Phenylacetic acid [extracellular space] <-> Phenylacetic acid [periplasm]. Phenylacetic acid transport via outer membrane porin, encoded by phoE or ECNA114_1015 or ompN or ompC.

Genes: phoE, ECNA114_1015, ompN, ompC